1 reaction in ModelSEED biochemistry, ordered through shared intermediates.

1. rxn01008 | UDP-glucuronate 4-epimerase | UDPglucuronate <=> UDPgalacturonate | EC 5.1.3.6; dG'0 0.2 +/- 0.3 kcal/mol (openTECR)

These steps belong to the MetaCyc pathway UDP-α-D-galacturonate biosynthesis I (from UDP-D-glucuronate).
Classes: Ascorbate Biosynthesis; UDP-sugar Biosynthesis; Interconversions; Sugar Nucleotide Biosynthesis; Activation/Inactivation/Interconversion; Sugar Biosynthesis; Vitamin Biosynthesis; Carbohydrate Biosynthesis; Cofactor, Prosthetic Group, Electron Carrier, and Vitamin Biosynthesis
Contained in: L-ascorbate biosynthesis V; superpathway of UDP-glucose-derived O-antigen building blocks biosynthesis; UDP-sugars interconversion